A biochemical reaction

[Equation]
Questin hydroquinone + NADP+ <=> Questin + NADPH + H+

[Compounds]
NADPH (C00005, C21H30N7O17P3)
NADP+ (C00006, C21H29N7O17P3)
Oxygen (C00007, O2)
H+ (C00080, H)
Questin (C01448, C16H12O5)
Demethylsulochrin (C15504, C16H14O7)

This reaction is questin hydroquinone:NADP+ 10-oxidoreductase.
KEGG reaction R02417

[Enzymes]
and (EC 1.1.1.443)

[Cross-references]
RHEA: 10839
